Suggested mechanisms by which NPs may induce molecular signaling cascades leading to upregulation of the HMG-CoA reductase pathway in the liver of exposed C57BL/6 mice
Hepatic and Pulmonary Toxicogenomic Profiles in Mice Intratracheally Instilled With Carbon Black Nanoparticles Reveal Pulmonary Inflammation, Acute Phase Response, and Alterations in Lipid Homeostasis. Julie A. Bourdon, et al. Toxicol Sci. 2012 Jun;127(2):474-484. PMC3355316, F2

Suggested mechanisms by which NPs may induce molecular signaling cascades leading to upregulation of the HMG-CoA reductase pathway in the liver of exposed C57BL/6 mice. We demonstrate that inflammation is induced by pulmonary deposition of nanomaterials, resulting in activation of APR. Secretion of APR reactants such as SAA into plasma is suggested to induce structural changes of HDL that may increase its catabolism and inhibit its capacity to associate with cholesterol, thus potentially inhibiting reverse cholesterol transport. Inflammation may also downregulate cholesterol efflux genes in lung (for example, Abcg1 and Abca1), thus inhibiting cholesterol from reaching HDL. Such molecular changes inhibiting transport of excess cholesterol to liver for secretion into bile may lead to activation of the sterol-sensitive HMG-CoA reductase pathway in liver, leading to increased terpenoid and cholesterol synthesis. Increased SAA and LDL and decreased HDL are associated with cardiovascular disease risk.

Possible Homo sapiens genes, matched automatically to the figure's text: CLU, APOA2, DHCR7, APOE, APOA1, SAA2, SAA4, ALB, SQLE, SAA1
